mocetinostat
Homo sapiens, Comparative Toxicogenomics Database, MeSH C523184

Mocetinostat results in increased expression of mRNA:
- ERRFI1, POTEM, PSD3, RGL1, TMCC3, TPCN1, UGCG (PMID 33770205)
- USP17L5 (PMID 26378038)

Mocetinostat results in decreased expression of mRNA:
- CDCA8, CDK1 (PMID 26378038)
- GPR183, NEU1 (PMID 33770205)

Mocetinostat results in increased acetylation of protein:
- H3-4, H4C16 (PMID 19215824)
- STAT3 (PMID 26775640)

Mocetinostat results in decreased expression of protein:
- HDAC1, HDAC2, HDAC3 (PMID 26378038)

Mocetinostat results in increased expression of protein:
- CD274 (PMID 26775640)

Interactions in context:
- mocetinostat promotes the reaction [Azacitidine results in increased expression of MAGEA3 mRNA] (PMID 21171821)
- mocetinostat promotes the reaction [Azacitidine results in increased expression of MAGEA3 protein] (PMID 21171821)
- [mocetinostat co-treated with (+)-JQ1 compound] results in decreased phosphorylation of MAPK1 protein (PMID 26378038)
- [mocetinostat co-treated with (+)-JQ1 compound] results in decreased phosphorylation of MAPK3 protein (PMID 26378038)
- [(+)-JQ1 compound co-treated with mocetinostat] results in increased expression of USP17L5 mRNA (PMID 26378038)
- (+)-JQ1 compound promotes the reaction [mocetinostat results in increased expression of USP17L5 protein] (PMID 26378038)
- mocetinostat promotes the reaction [(+)-JQ1 compound results in increased expression of USP17L5 protein] (PMID 26378038)

Effects on cell and tissue processes:
- AZD 6244 promotes the reaction [(+)-JQ1 compound promotes the reaction [mocetinostat results in increased cell death]], in Breast, Cell Line, Tumor (PMID 26378038)
- AZD 6244 promotes the reaction [mocetinostat promotes the reaction [(+)-JQ1 compound results in increased cell death]], in Breast, Cell Line, Tumor (PMID 26378038)
- AZD 6244 promotes the reaction [mocetinostat results in increased cell death], in Breast, Cell Line, Tumor (PMID 26378038)
- (+)-JQ1 compound promotes the reaction [mocetinostat results in increased cell death], in MCF-7 Cells (PMID 26378038)
- (+)-JQ1 compound promotes the reaction [mocetinostat results in increased cell death], in Breast, Cell Line, Tumor (PMID 26378038)
- mocetinostat promotes the reaction [(+)-JQ1 compound results in increased cell death], in MCF-7 Cells (PMID 26378038)
- mocetinostat promotes the reaction [(+)-JQ1 compound results in increased cell death], in Breast, Cell Line, Tumor (PMID 26378038)
- mocetinostat results in increased cell death, in MCF-7 Cells (PMID 26378038)
- mocetinostat results in increased cell death, in Breast, Cell Line, Tumor (PMID 26378038)
- mocetinostat results in decreased histone deacetylase activity, in Spleen, Cell Line (PMID 33770205)
- mocetinostat results in decreased histone H3 deacetylation, in Breast, Cell Line, Tumor (PMID 26378038)
- mocetinostat results in increased histone H4 acetylation, in Breast, Cell Line, Tumor (PMID 26378038)
- mocetinostat results in increased histone H4 acetylation, in MCF-7 Cells (PMID 26378038)
- mocetinostat results in decreased histone H4 deacetylation, in HeLa Cells (PMID 30021835)
- mocetinostat promotes the reaction [IFNG protein results in increased peptide antigen assembly with MHC class II protein complex], in HeLa Cells (PMID 30021835)
